Organism: Escherichia coli O81 (strain ED1a)

Sub-pathway: L-seryl-tRNA(Sec) from L-serine and tRNA(Sec)
Step 1 of 1: Serine--tRNA ligase, gene serS (ECED1_0867), UniProt B7MRV6, EC 6.1.1.11
  tRNA(Ser) + L-serine + ATP = L-seryl-tRNA(Ser) + AMP + diphosphate + H(+) [RHEA:12292]
  tRNA(Sec) + L-serine + ATP = L-seryl-tRNA(Sec) + AMP + diphosphate + H(+) [RHEA:42580]
  Location: Cytoplasm
  Evidence for the pathway: by sequence model

Sub-pathway: selenocysteinyl-tRNA(Sec) from L-seryl-tRNA(Sec) (bacterial route)
Step 1 of 1: L-seryl-tRNA(Sec) selenium transferase, gene selA (ECED1_4277), UniProt B7N237, EC 2.9.1.1
  L-seryl-tRNA(Sec) + selenophosphate + H(+) = L-selenocysteinyl-tRNA(Sec) + phosphate [RHEA:22728]
  Cofactors: pyridoxal 5'-phosphate
  Location: Cytoplasm
  Evidence for the pathway: by sequence model

Pathway: selenocysteinyl-tRNA(Sec) biosynthesis (aminoacyl-trna biosynthesis) in Escherichia coli O81 (strain ED1a).
